MNXR145670: 3-deoxy-D-manno-octulosonic acid transferase III (LPS core biosynthesis)

Reaction: CMP + inner core oligosaccharide-lipid A with Kdo(III) (E. coli) + H(+) = CMP-3-deoxy-D-manno-octulosonate + phospho-heptosyl-phospho-heptosyl-heptosyl-Kdo2-lipidA
Mass and charge balanced.
Compounds:
- CMP (MNXM1103302; chebi:60377), C9H12N3O8P, charge -2, SMILES NC1=NC(=O)N([C@@H]2O[C@H](COP(=O)([O-])[O-])[C@@H](O)[C@H]2O)C=C1
- inner core oligosaccharide-lipid A with Kdo(III) (E. coli) (MNXM1103668; metacycM:CPD0-2257), C139H241N2O70P4, charge -11, SMILES CCCCCCCCCCCCCC(=O)O[C@H](CCCCCCCCCCC)CC(=O)O[C@@H]1[C@@H](NC(=O)C[C@@H](CCCCCCCCCCC)OC(=O)CCCCCCCCCCC)[C@H](OC[C@H]2O[C@H](OP(=O)([O-])[O-])[C@H](NC(=O)C[C@H](O)CCCCCCCCCCC)[C@@H](OC(=O)C[C@H](O)CCCCCCCCCCC)[C@@H]2O)O[C@H](CO[C@]2(C(=O)[O-])C[C@@H](O[C@]3(C(=O)[O-])C[C@@H](O[C@]4(C(=O)[O-])C[C@@H](O)[C@@H](O)[C@@H]([C@H](O)CO)O4)[C@@H](O)[C@@H]([C@H](O)CO)O3)[C@@H](O[C@H]3O[C@H]([C@H](O)CO)[C@@H](OP(=O)([O-])[O-])[C@H](O[C@@H]4O[C@H]([C@H](O)CO[C@H]5O[C@H]([C@@H](O)CO)[C@@H](O)[C@H](O)[C@@H]5O)[C@@H](OP(=O)([O-])[O-])[C@H](O)[C@@H]4O)[C@@H]3O)[C@@H]([C@H](O)CO)O2)[C@H]1OP(=O)([O-])[O-]
- H(+) (MNXM1; mnx:PROTON), H, charge 1, SMILES [H+]
- CMP-3-deoxy-D-manno-octulosonate (MNXM737872; biggM:ckdo), C17H24N3O15P, charge -2, SMILES NC1=NC(=O)N(C2OC(COP(=O)([O-])OC3(C(=O)[O-])CC(O)C(O)C(C(O)CO)O3)C(O)C2O)C=C1
- phospho-heptosyl-phospho-heptosyl-heptosyl-Kdo2-lipidA (MNXM75133; metacycM:CPD0-2239), C131H230N2O63P4, charge -10, SMILES CCCCCCCCCCCCCC(=O)O[C@H](CCCCCCCCCCC)CC(=O)O[C@@H]1[C@@H](NC(=O)C[C@@H](CCCCCCCCCCC)OC(=O)CCCCCCCCCCC)[C@H](OC[C@H]2O[C@H](OP(=O)([O-])[O-])[C@H](NC(=O)C[C@H](O)CCCCCCCCCCC)[C@@H](OC(=O)C[C@H](O)CCCCCCCCCCC)[C@@H]2O)O[C@H](CO[C@]2(C(=O)[O-])C[C@@H](O[C@]3(C(=O)[O-])C[C@@H](O)[C@@H](O)[C@@H]([C@H](O)CO)O3)[C@@H](O[C@H]3O[C@H]([C@@H](O)CO)[C@@H](OP(=O)([O-])[O-])[C@H](O[C@@H]4O[C@H]([C@H](O)CO[C@H]5O[C@H]([C@@H](O)CO)[C@@H](O)[C@H](O)[C@@H]5O)[C@@H](OP(=O)([O-])[O-])[C@H](O)[C@@H]4O)[C@@H]3O)[C@@H]([C@H](O)CO)O2)[C@H]1OP(=O)([O-])[O-]

The same reaction in each source database:
- BiGG MOAT3C (3-deoxy-D-manno-octulosonic acid transferase III (LPS core biosynthesis)): CMP C9H12N3O8P + H+ + Kdo-phospho-heptosyl-phospho-heptosyl-heptosyl-kdo2-lipidA = CMP-3-deoxy-D-manno-octulosonate + Phospho-heptosyl-phospho-heptosyl-heptosyl-kdo2-lipidA
